Published model iPP668: Ubiquinone Biosynthesis
Organism: an organism that the file does not name
5 reactions.
The model file names no subsystems; reactions are grouped by the subsystem or pathway that their identifiers have in BiGG, VMH, KEGG or MetaCyc, so a group may be only a fragment of its pathway.

1. 3  4 hydroxyphenyl  lactate formation, EC 1.1.1.222, 1.1.1.237
   34hpp + h + nadh → 34hpl + nad  (mitochondria)

2. 4 hydroxycinnamate formation, EC 4.2.1.-
   34hpl → T4hcinnm + h2o  (mitochondria)

3. P coumaroyl CoA formation, EC 6.2.1.12
   T4hcinnm + atp + coa → amp + coucoa + ppi  (mitochondria)

4. 4 hydroxybenzoyl CoA formation
   coa + coucoa + h2o + nad → 4hbzcoa + accoa + h + nadh  (mitochondria)

5. 4 hydroxybenzoate formation, EC 3.1.2.23
   4hbzcoa + h2o → 4hbz + coa + h  (mitochondria)